Glutathione biosynthesis in Anaplasma centrale

Class: Sulfur metabolism

Sub-pathway: glutathione from L-cysteine and L-glutamate
Step 2 of 2: Glutathione synthetase, gene gshB, UniProt P35667, EC 6.3.2.3
  gamma-L-glutamyl-L-cysteine + glycine + ATP = glutathione + ADP + phosphate + H(+) [RHEA:13557]
  Cofactors: Mg(2+), Mn(2+)
  Evidence for the pathway: by sequence model
